Automatic matches of the figure's words to Homo sapiens gene names (unchecked): TLR4, ADSL, IRAK1, MSMB, PGLYRP1, TUBE1, MYD88, TNF, UTP25

Caption: (I) Pattern Recognition Receptors (PRRs) identify pathogen or danger-associated molecular patterns (PAMPs or DAMPs) triggering signal transduction through Toll. This forms an intracellular signaling scaffold consisting of MyD88, Tube, and Pelle, resulting in Cactus phosphorylation by Pelle. The subsequent degradation of Cactus allows Dif and Dorsal transcription factors to translocate into the nucleus, initiating immune effector transcription. (II) Production of AMPs from Toll signaling proceeds through a sequence of stages, starting with constitutive production before infection (A), induction upon parasite recognition (B), peak output (C), decay of transcript production, and finally resolution of the response (D). Dysfunction in negative regulators could potentially disturb signaling dynamics at any stage, leading to overproduction of immune effectors. Figure created with BioRender.com
Paper: Mapping the functional form of the trade-off between infection resistance and reproductive fitness under dysregulated immune signaling. Justin T. Critchlow, et al. PLoS Pathog. 2024 Feb;20(2). PMC10919860, F1
Pathway figure: Simplified overview of the flour beetle Toll signaling pathway
